EC 1.1.1.159: 7alpha-hydroxysteroid dehydrogenase (BRENDA) (part 2 of 2)
Reaction: cholate + NAD+ = 3alpha,12alpha-dihydroxy-7-oxo-5beta-cholan-24-oate + NADH + H+

kcat:
- 0.417 s-1 for glycocholic acid; Escherichia coli [Yoshimoto 1991]
- 111.7 s-1 for NADP+ (mutant enzyme R194A, pH and temperature not specified in the publication); Clostridium sardiniense [Lou 2017]
- 13.76 s-1 for NADP+ (wild-type enzyme, pH and temperature not specified in the publication); Clostridium sardiniense [Eggert 2014]
- 15.85 s-1 for NADP+ (mutant enzyme T15A, pH and temperature not specified in the publication); Clostridium sardiniense [Lou 2017]
- 151 s-1 for cholic acid; Escherichia coli [Tanabe 1998]
- 18.45 s-1 for NADP+ (mutant enzyme Q255L/C260S, at pH 8.0 and 25°C); Clostridium sardiniense [Huang 2019]
- 2.34 s-1 for chenodeoxycholic acid (wild type enzyme, at pH 8.0 and 25°C); Clostridium sardiniense [Huang 2019]
- 20.1 s-1 for cholic acid (mutant Y159H); Escherichia coli [Tanabe 1998]
- 21 s-1 for chenodeoxycholic acid (mutant enzyme Q255L/C260S, at pH 8.0 and 25°C); Clostridium sardiniense [Huang 2019]
- 25.26 s-1 for NADP+ (mutant enzyme R16A, pH and temperature not specified in the publication); Clostridium sardiniense [Lou 2017]
- 28.66 s-1 for NADP+ (mutant R194G, pH and temperature not specified in the publication); Clostridium sardiniense [Eggert 2014]
- 3.13 s-1 for taurocholic acid; Escherichia coli [Yoshimoto 1991]
- 3.23 s-1 for NADP+ (mutant enzyme T15A/R16A/R194A, pH and temperature not specified in the publication); Clostridium sardiniense [Lou 2017]
- 3.43 s-1 for taurochenodeoxycholic acid; Escherichia coli [Yoshimoto 1991]
- 3.66 s-1 for NADP+ (wild type enzyme, at pH 8.0 and 25°C); Clostridium sardiniense [Huang 2019]
- 3.86 s-1 for NADP+ (mutant enzyme R16A/R194A, pH and temperature not specified in the publication); Clostridium sardiniense [Lou 2017]
- 30.7 s-1 for cholic acid (mutant S146A); Escherichia coli [Tanabe 1998]
- 4.89 s-1 for NADP+ (wild type enzyme, pH and temperature not specified in the publication); Clostridium sardiniense [Lou 2017]
- 53.7 s-1 for cholic acid (mutant S146H); Escherichia coli [Tanabe 1998]
- 58.55 s-1 for NADP+ (mutant R16G, pH and temperature not specified in the publication); Clostridium sardiniense [Eggert 2014]
- 63.3 s-1 for cholic acid; Escherichia coli [Yoshimoto 1991]
- 7.92 s-1 for cholic acid (mutant K163I); Escherichia coli [Tanabe 1998]
- 8.18 s-1 for chenodeoxycholic acid; Escherichia coli [Yoshimoto 1991]
- 96.2 s-1 for cholic acid (mutant K163R); Escherichia coli [Tanabe 1998]

kcat/KM:
- 1.09 mM-1 s-1 for NADP+ (mutant enzyme T15A/R16A/R194A, pH and temperature not specified in the publication); Clostridium sardiniense [Lou 2017]
- 1.29 mM-1 s-1 for NADP+ (mutant enzyme T15A, pH and temperature not specified in the publication); Clostridium sardiniense [Lou 2017]
- 11.8 mM-1 s-1 for NADP+ (wild type enzyme, at pH 8.0 and 25°C); Clostridium sardiniense [Huang 2019]
- 168.6 mM-1 s-1 for NADP+ (mutant enzyme Q255L/C260S, at pH 8.0 and 25°C); Clostridium sardiniense [Huang 2019]
- 23.72 mM-1 s-1 for NADP+ (mutant enzyme R194A, pH and temperature not specified in the publication); Clostridium sardiniense [Lou 2017]
- 33.18 mM-1 s-1 for NADP+ (mutant R16G, pH and temperature not specified in the publication); Clostridium sardiniense [Eggert 2014]
- 349.4 mM-1 s-1 for chenodeoxycholic acid (mutant enzyme Q255L/C260S, at pH 8.0 and 25°C); Clostridium sardiniense [Huang 2019]
- 35.4 mM-1 s-1 for chenodeoxycholic acid (wild type enzyme, at pH 8.0 and 25°C); Clostridium sardiniense [Huang 2019]
- 39.78 mM-1 s-1 for NADP+ (mutant R194G, pH and temperature not specified in the publication); Clostridium sardiniense [Eggert 2014]
- 4.02 mM-1 s-1 for NADP+ (mutant enzyme R16A/R194A, pH and temperature not specified in the publication); Clostridium sardiniense [Lou 2017]
- 40.1 mM-1 s-1 for NADP+ (wild-type enzyme, pH and temperature not specified in the publication); Clostridium sardiniense [Eggert 2014]
- 5.95 mM-1 s-1 for NADP+ (mutant enzyme R16A, pH and temperature not specified in the publication); Clostridium sardiniense [Lou 2017]
- 7.1 mM-1 s-1 for NADP+ (wild type enzyme, pH and temperature not specified in the publication); Clostridium sardiniense [Lou 2017]

Specific activity:
- activity in crude extracts of different strains; Clostridium sardiniense [MacDonald 1981]
- 0.035 µmol/min/mg (cell extract); Acinetobacter lwoffii [Giovannini 2008]
- 0.11 µmol/min/mg (purified enzyme); Acinetobacter lwoffii [Giovannini 2008]
- 0.32 µmol/min/mg (purified recombinant enzyme, substrate methyl benzoylformate); Bacteroides fragilis [Zhu 2006]
- 1.1 µmol/min/mg (crude extract); Paeniclostridium sordellii [Coleman 1994]
- 1600 µmol/min/mg (cholic acid, NAD+); Brevibacterium fuscum [Kinoshita 1988]
- 1700 µmol/min/mg (12-ketolithocholic acid, NAD+); Brevibacterium fuscum [Kinoshita 1988]
- 188.3 µmol/min/mg (with taurochenodeoxycholic acid as substrate, at pH 10.5, temperature not specified in the publication); unidentified microorganism [Ji 2021]
- 20 µmol/min/mg (with ethyl benzoylacetate as substrate, at pH 10.5, temperature not specified in the publication); unidentified microorganism [Ji 2021]
- 217.6 µmol/min/mg (with glycochenodeoxycholic acid as substrate, at pH 10.5, temperature not specified in the publication); unidentified microorganism [Ji 2021]
- 2348 µmol/min/mg (taurocholic acid); Escherichia coli [Prabha 1989]
- 2900 µmol/min/mg (dehydrocholic acid, NADH); Brevibacterium fuscum [Kinoshita 1988]
- 2916 µmol/min/mg (glycocholic acid); Escherichia coli [Prabha 1989]
- 332 µmol/min/mg (NADP+, recombinant enzyme from Escherichia coli); Eubacterium sp. [Baron 1991]
- 3486 µmol/min/mg (cholic acid); Escherichia coli [Prabha 1989]
- 351 µmol/min/mg (purified enzyme, 37°C); Bacteroides fragilis [Bennett 2003]
- 374 µmol/min/mg (NADP+); Eubacterium sp. [Baron 1991]
- 3743 µmol/min/mg (taurochenodeoxycholic acid); Escherichia coli [Prabha 1989]
- 3750 µmol/min/mg; Escherichia coli [Prabha 1990]
- 3856 µmol/min/mg (glycochenodeoxycholic acid); Escherichia coli [Prabha 1989]
- 400 µmol/min/mg (7,12-diketolithocholic acid, NADH); Brevibacterium fuscum [Kinoshita 1988]
- 4164 µmol/min/mg (chenodeoxycholic acid); Escherichia coli [Prabha 1989]
- 45 µmol/min/mg (deoxycholic acid or lithocholic acid); Escherichia coli [Prabha 1989]
- 450 µmol/min/mg; Escherichia coli [Prabha 1989]
- 5.7 µmol/min/mg (wild type enzyme, at pH 8.0 and 25°C); Clostridium sardiniense [Huang 2019]
- 70 µmol/min/mg (pH and temperature not specified in the publication); Acinetobacter calcoaceticus, Stenotrophomonas maltophilia, Clostridium sardiniense [Eggert 2014]
- 70 µmol/min/mg (purified native enzyme); Stenotrophomonas maltophilia [Pedrini 2006]
- 900 µmol/min/mg (pH and temperature not specified in the publication); Pseudomonas sp. [Eggert 2014]

Function:
- molecular dynamics simulation of cofactor NADPH and taurochenodeoxycholic acid bound to the enzyme, overview. The C-terminal structure of CA 7alpha-HSDH does not directly surround the substrate-binding pocket but stretch outward. The Ser-Tyr-Lys triad is well conserved in other 7alpha-HSDHs but not in the CA 7alpha-HSDH; Clostridium sardiniense [Eggert 2014]
- the C-terminus and residue Arg38 are essential for activity of the 7alpha-hydroxysteroid dehydrogenase from Clostridium absonum; Clostridium sardiniense [Lou 2014]
- the enzyme sequence contains a Tyr-X-X-X-Lys segment, residues 161-165, that is essential for catalytic activity of SDR proteins; Comamonas testosteroni [Ji 2014]
- evolution (7alpha-HSDHs is a member of SDR superfamily and belongs to the classical subfamily with the cofactor binding site sequence motif TA/G/SxxxGIG and the active site sequence motif YxxxK (x = any amino acid residue)); Clostridium sardiniense [Eggert 2014]
- evolution (7alpha-hydroxysteroid dehydrogenase is a member of the short-chain dehydrogenase/reductase superfamily); Clostridium sardiniense [Lou 2014]
- evolution (the enzyme is a member of the short-chain dehydrogenase/reductase (SDR) superfamily); Comamonas testosteroni [Ji 2014]
- malfunction (a 7alpha -HSD knockout mutant shows decreased degradation of testosterone, estradiol and cholesterol compared to the wild-type); Comamonas testosteroni [Ji 2014]
- physiological function (the enzyme CA 7alpha-HSDH is responsible for reversibly catalysing the oxidation of C7alpha-oriented hydroxyl of the steroid nucleus in the bile acid metabolism); Clostridium sardiniense [Eggert 2014]
- physiological function (the enzyme catalyzes the dehydrogenation of C7 hydroxyl group of the steroid skeleton of bile acids); Clostridium sardiniense [Lou 2014]

Source tissue:
- Comamonas testosteroni strain ATCC11996 is a Gram-negative bacterium which can use steroids as carbon and energy source; Comamonas testosteroni [Ji 2014]

Variants:
- construction of a 7alpha -HSD knockout mutant that shows decreased degradation of testosterone, estradiol and cholesterol compared to the wild-type; Comamonas testosteroni [Ji 2014]
- development and evaluation of a selected multi-step reaction system for the synthesis of ursodeoxycholic acid, separation of each step by isolation of the intermediates using ultrafiltration membranes, overview; Escherichia coli, Pseudomonas sp., Bacteroides fragilis, Stenotrophomonas maltophilia [Eggert 2014]
- generation of a C-terminaly truncation enzyme mutant. When 2 and 6 amino acids of C-terminal are removed, the catalytic efficiency of Ca7alpha-HSDH remains 19.1% and 2.5%, respectively. No activity remains after deletion of 8, 14 and 17 amino acids; Clostridium sardiniense [Lou 2014]
- C260S (the mutant shows 2fold higher specific activity as compared to the wild type enzyme); Clostridium sardiniense [Huang 2019]
- K163I (5.25% activity of wild-type activity); Escherichia coli [Tanabe 1998]
- K163R (63.7% activity of wild-type activity); Escherichia coli [Tanabe 1998]
- L26M (the mutant shows 1.26fold higher specific activity as compared to the wild type enzyme); Clostridium sardiniense [Huang 2019]
- Q255L (the mutant shows 4.2fold higher specific activity as compared to the wild type enzyme); Clostridium sardiniense [Huang 2019]
- Q255L/C260S (the mutant shows 6.5fold higher specific activity and exhibits 10fold higher and 14fold higher catalytic efficiencies toward chenodeoxycholic acid and NADP+, respectively, as compared to the wild type enzyme. The mutant also displays significantly enhanced tolerance in the presence of high concentrations of substrate compared to the wild type); Clostridium sardiniense [Huang 2019]
- Q255R (the mutant shows 1.3fold higher specific activity as compared to the wild type enzyme); Clostridium sardiniense [Huang 2019]
- R16A (the mutant shows reduced catalytic efficiency compared to the wild type enzyme); Clostridium sardiniense [Lou 2017]
- R16A/R194A (the mutant shows reduced catalytic efficiency compared to the wild type enzyme); Clostridium sardiniense [Lou 2017]
- R16G (site-directed mutagenesis, kcat and Km of the R16G mutant increase by more than 4times and 5times compared with wild-type values, respectively, while the catalytic efficiency (kcat/Km) of R16G mutant decreases by 17.26% compared to the wild-type enzyme. The increase in Km indicates that affinity of R16G mutant toward NADP+ becomes weak, while the cofactor NADP(H) dissociates more easily from the binding site resulting in the increase in kcat); Clostridium sardiniense [Eggert 2014]
- R194A (mutant with increased catalytic efficiency toward NADP+, as compared to the wild type enzyme); Clostridium sardiniense [Lou 2017]
- R194G (site-directed mutagenesis, the mutant shows slightly reduced catalytic efficiency compared with NADP+ compared to the wild-type enzyme); Clostridium sardiniense [Eggert 2014]
- R38A (inactive); Clostridium sardiniense [Lou 2017]
- R38A/R194A (inactive); Clostridium sardiniense [Lou 2017]
- R38D (site-directed mutagenesis, inactive mutant); Clostridium sardiniense [Lou 2014]
- S146A (20.3% activity of wild-type activity); Escherichia coli [Tanabe 1998]
- S146H (35.6% activity of wild-type activity); Escherichia coli [Tanabe 1998]
- T15A (the catalytic efficiency of the mutant decreases by more than 4.5times, compared to the wild type and the affinity drops dramatically (Km value increases by nearly 17times)); Clostridium sardiniense [Lou 2017]
- T15A/R16A/R194A (the mutant shows strongly reduced catalytic efficiency compared to the wild type enzyme); Clostridium sardiniense [Lou 2017]
- Y159F (no activity); Escherichia coli [Tanabe 1998]
- Y159H (13.3% activity of wild-type activity); Escherichia coli [Tanabe 1998]

Subunits:
- ? * 30000, SDS-PAGE; Paeniclostridium sordellii [Coleman 1994]
- x * 27000, recombinant His-tagged enzyme, SDS-PAGE; Comamonas testosteroni [Ji 2014]
- x * 30000, SDS-PAGE; Clostridium sardiniense [Zhang 2019]
- x * 31000, SDS-PAGE; Clostridium sardiniense [Huang 2019]
- tetramer (4 * 25000, subunit mass by SDS-PAGE, native mass by gel filtration); Pseudomonas sp. [Ueda 2004]
- tetramer (4 * 27000, SDS-PAGE); Brevibacterium fuscum [Kinoshita 1988]
- tetramer (4 * 27400, subunit mass by SDS-PAGE, native mass by gel filtration); Bacteroides fragilis [Bennett 2003]
- tetramer (4 * 28000, SDS-PAGE); Escherichia coli [Tanabe 1998, Yoshimoto 1991]
- tetramer (4 * 32000-33000); Eubacterium sp. [Baron 1991]
- tetramer (the enzyme possesses the typical alpha/beta folding pattern. The residues Glu258, Gln255 and Thr253 in one subunit form hydrogen bonds with the residues His211/Ser207, Ser207, Pro151 in the other subunit, respectively); Clostridium sardiniense [Eggert 2014]

Molecular weight:
- 104000 Da (gel filtration); Brevibacterium fuscum [Kinoshita 1988]
- 107100 Da (sequence determination); Escherichia coli [Tanabe 1998]
- 108000 Da (gel filtration); Pseudomonas sp. [Ueda 2004]
- 110000 Da (gel filtration); Bacteroides fragilis [Bennett 2003]
- 110000 Da (wild type and recombinant proteins, non-denaturing PAGE); Eubacterium sp. [Baron 1991]
- 120000 Da (gel filtration); Escherichia coli [Yoshimoto 1991]
- 127000 Da (NADP+-dependent form, gel filtration); Bacteroides fragilis [Hylemon 1975]
- 25000 Da (SDS-PAGE); Pseudomonas sp. [Ueda 2004]
- 27000 Da; Comamonas testosteroni [Ji 2014]
- 27000 Da (4 * 27000, SDS-PAGE); Brevibacterium fuscum [Kinoshita 1988]
- 27400 Da (SDS-PAGE); Bacteroides fragilis [Bennett 2003]
- 28000 Da (4 * 28000, SDS-PAGE); Escherichia coli [Tanabe 1998, Yoshimoto 1991]
- 30000 Da (? * 30000, SDS-PAGE); Paeniclostridium sordellii [Coleman 1994]
- 54000 Da (gel filtration); Escherichia coli [Prabha 1990]
- 80000 Da (NAD+-specific form, gel filtration); Bacteroides fragilis [Hylemon 1975]

pH optimum:
- value for reduction of dehydrocholic acid below 5.2, not measurable due to insolubility of substrate; Brevibacterium fuscum [Kinoshita 1988]
- 10 (oxidation of cholic acid); Escherichia coli [Tanabe 1998]
- 10.5 (oxidation of cholic acid); Brevibacterium fuscum [Kinoshita 1988]
- 5.3 (dehydrocholic acid reduction); Brevibacterium fuscum [Kinoshita 1988]
- 6.5 (NADH oxidation); Bacteroides fragilis [Bennett 2003]
- 7 (assay at); Bacteroides fragilis [Zhu 2006]
- 7-9 (NADP+-dependent activity); Bacteroides fragilis [MacDonald 1975]
- 7.5; Stenotrophomonas maltophilia [Pedrini 2006]
- 8.5; Escherichia coli [Yoshimoto 1991]
- 8.5 (NAD reduction); Bacteroides fragilis [Bennett 2003]
- 8.5-9 (oxidation of 7alpha-hydroxy group); Bacteroides fragilis [Hylemon 1975]
- 9; Clostridium sardiniense [Yang 2020]
- 9-10 (oxidation of cholic acid); Escherichia coli [MacDonald 1973]
- 9.4-9.6; Escherichia coli [Prabha 1990]
- 9.5-10 (NAD+-dependent activity); Bacteroides fragilis [MacDonald 1975]
- 9.5-10.5; Clostridium sardiniense [MacDonald 1981]

pH range:
- 5.5-10.5 (NAD reduction); Bacteroides fragilis [Bennett 2003]
- 6-10; Escherichia coli [Tanabe 1998]
- 7-10.5; Clostridium sardiniense [MacDonald 1981]

Temperature optimum:
- 22 °C (assay at room temperature); Bacteroides fragilis [Zhu 2006]
- 25 °C; Clostridium sardiniense [Yang 2020, Huang 2019]
- 25-30 °C; Brevibacterium fuscum [Kinoshita 1988]
- 28 °C (substrate cholic acid); Stenotrophomonas maltophilia [Pedrini 2006]

Temperature range:
- 25-45 °C; Brevibacterium fuscum [Kinoshita 1988]

pI:
- 5.7 (isoelectric focusing); Clostridium sardiniense [Yang 2020]

pH stability:
- 5.7-10.5 (5°C overnight); Brevibacterium fuscum [Kinoshita 1988]
- 6-11; Brevibacterium fuscum [Kinoshita 1988]
- 8-9; Escherichia coli [Yoshimoto 1991]
- 9 (the optimum conditions for the immobilization of the enzyme on both amino-epoxy resin and epoxy resin are pH 9.0 and 20°C for 2 h); Clostridium sardiniense [Yang 2020]

Thermal stability:
- the enzyme is thermostable; Bacteroides fragilis [Zhu 2006]
- 15-65 °C (the relative activity of the free enzyme drastically decreases at temperatures over 35°C, with minimal activity observed at 45°C. In contrast, the immobilized preparations are relatively stable at temperatures ranging from 15 to 35°C, with the relative activities of enzyme immobilized on the amino-epoxy resin and epoxy resin at 56.4% and 61.0%, respectively, after 2 h at 65°C); Clostridium sardiniense [Yang 2020]
- 25 °C (completely stable for 108 h); Clostridium sardiniense [Eggert 2014]
- 30 °C (stable below); Brevibacterium fuscum [Kinoshita 1988]
- 4-37 °C (purified recombinant enzyme, no change in activity after incubation at 4°C or 25°C for 108 h, but dramatic decrease in activity at 37°C); Clostridium sardiniense [Lou 2014]
- 40 °C (73% of the enzyme activity is maintained after heat treatment at 40°C for 100 h); unidentified microorganism [Ji 2021]
- 40 °C (inactivation at); Brevibacterium fuscum [Kinoshita 1988]
- 60 °C (10 min stable); Escherichia coli [Prabha 1990]
- 65 °C (95% of initial activity after 1 h); Bacteroides fragilis [Bennett 2003]
- 65 °C (complete loss of activity within 30 min); Escherichia coli, Paeniclostridium sordellii, [Clostridium] scindens [Bennett 2003]
- 65 °C (inactivation of NADP+-dependent form, NAD+-dependent form stable); Bacteroides fragilis [Hylemon 1975]
- 75 °C (30 min, presence of substrates, NAD+-dependent form stable); Bacteroides fragilis [Hylemon 1975]
- 80 °C (10 min, complete inactivation); Escherichia coli [Prabha 1990]

Stability:
- inactivation by freezing; Escherichia coli [MacDonald 1973]
- NAD+-dependent form lyophilized is stable to freezing/thawing, NADP+-dependent form lyophilized is unstable; Bacteroides fragilis [MacDonald 1975]
- stabilization by glutathione, EDTA; Escherichia coli [MacDonald 1973]
- the relative activity of immobilized enzyme on aminoepoxy resin increases by approximately 80%. After 6 cycles, the residual activities of the enzyme immobilized on the amino-epoxy resin and epoxy resin are 81.4% and 89.5%, respectively; Clostridium sardiniense [Yang 2020]

Storage:
- 4°C, 50 mM Tris-HCl (pH 9.0), 2 weeks, 24.9% loss of activity, immobilized enzyme; Clostridium sardiniense [Yang 2020]
- 4°C, 50 mM Tris-HCl (pH 9.0), 5 weeks, 60.3% loss of activity, immobilized enzyme; Clostridium sardiniense [Yang 2020]
- 4°C, 7 days; Acinetobacter lwoffii [Giovannini 2008]
- 4°C, purified enzyme, 50 mM sodium phosphate, pH 7.5, stable for 2 days; Stenotrophomonas maltophilia [Pedrini 2006]

Crystal structure:
- binary complex with NAD+, ternary complex with NADH and 7-oxoglycochenodeoxycholic acid as product, as well as possibly partially glycochenodeoxycholic acid as substrat; Escherichia coli [Tanaka 1996]
- purified recombinant enzyme complexed with taurochenodeoxycholic acid and NADP+, sitting drop vapour diffusion method, mixing of 200 nl of 1.12 mM protein in 50 mM Tris-HCl, pH 8.0, 200 mM NaCl,and 5.6 mM of NADP+ and taurochenodeoxycholic acid, with 200 nl of reservoir solution containing 0.1 M HEPES, pH 7.5, and 25% PEG-3350, and equilibration against 0.03 ml reservoir solution, at 20°C, X-ray diffraction structure determination and analysis at 2.0 A resolution; Clostridium sardiniense [Eggert 2014]

Cloning:
- CA 7alpha-HSDH, recombinant overexpression of GST-tagged wild-type and mutant enzymes in Escherichia coli strain BL21(DE3); Clostridium sardiniense [Eggert 2014]
- expressed in Escherichia coli; Bacteroides fragilis, Clostridium sardiniense, unidentified microorganism [Bennett 2003, Lou 2017, Ji 2021]
- expressed in Escherichia coli BL21(DE3) cells; Clostridium sardiniense [Huang 2019, Zhang 2019]
- expression in Escherichia coli DH5alpha-MCR, DNA and amino acid sequence analysis; Paeniclostridium sordellii [Coleman 1994]
- gene 7alpha-HSD, located 11.9 kb upstream of the hsdA gene, DNA and amino acid sequence determination and analysis, phylogenetic analysis, subcloning in Escherichia coli strain HB101, sequence comparisons, recombinant overexpression of His-tagged enzyme in Escherichia coli strain BL21(DE3) pLysS; Comamonas testosteroni [Ji 2014]
- gene from strain HB101 cloned in plasmid pSD1 and expressed in Escherichia coli strain DH1; Escherichia coli [Yoshimoto 1991]
- overexpression in Escherichia coli; Bacteroides fragilis [Zhu 2006]
- overexpression in Escherichia coli DH5alpha, amino acid sequence analysis and comparison with other dehydrogenases; Eubacterium sp. [Baron 1991]
- recombinant expression of wild-type and truncation mutant enzymes in Escherichia coli; Clostridium sardiniense [Lou 2014]
- site directed mutagenesis; Escherichia coli [Tanabe 1998]

Purification:
- GST-Sefinose column chromatography; Clostridium sardiniense [Zhang 2019]
- native enzyme 175fold by anion exchange chromatography, ammonium sulfate fractionation, hydrophobic interaction and affinity chromatography; Stenotrophomonas maltophilia [Pedrini 2006]
- Ni-IDA affinity column chromatography; Clostridium sardiniense [Huang 2019]
- partial; Bacteroides fragilis [Hylemon 1975]
- partially purified by ion-exchange chromatography; Acinetobacter lwoffii [Giovannini 2008]
- recombinant enzyme from Escherichia coli by heat treatment at 55-60°C, polyethyleneimine treatment, ammonium sulfate fractionation, and gel filtration, followed by lyophilization; Bacteroides fragilis [Zhu 2006]
- recombinant from Escherichia coli, high yield; Escherichia coli [Yoshimoto 1991]
- recombinant GST-tagged wild-type and mutant enzymes from Escherichia coli strain BL21(DE3) by glutathione affinity chromatography, anion exchange chromatography, and gel filtration; Clostridium sardiniense [Eggert 2014]
- recombinant His-tagged enzyme from Escherichia coli strain BL21(DE3) pLysS by metal affinity chromatography; Comamonas testosteroni [Ji 2014]
- wild-type and recombinant from Escherichia coli; Eubacterium sp. [Baron 1991]

Application:
- analysis assay for stereospecific labeling of coenzymes NADP+ and NADPH; Escherichia coli [Ottolina 1989]
- degradation (new integrated chemo-enzymatic synthesis of ursodeoxycholic acid starting from sodium cholate by 7alpha- and 12alpha-hydroxysteroid dehydrogenases); Acinetobacter lwoffii [Giovannini 2008]
- synthesis (the enzyme is useful as biocatalyst in the reduction of 7-keto bile acids, co-operation with cholylglycine hydrolase, EC 3.5.1.24, overview); Stenotrophomonas maltophilia [Pedrini 2006]
- synthesis (the enzyme is useful in production of ursodeoxycholic acid, a secondary bile acid, which is used as a drug for the treatment of various liver diseases); Escherichia coli, Pseudomonas sp., Bacteroides fragilis, Stenotrophomonas maltophilia [Eggert 2014]

Names used:
- 7-HSDH; Bacteroides fragilis [Zhu 2006]
- 7alpha-HSD; Pseudomonas sp., Comamonas testosteroni [Ueda 2004, Ji 2014]
- 7alpha-HSDH; Stenotrophomonas maltophilia, Bacteroides fragilis, Bacteroides intestinalis, Escherichia coli HB101, Acinetobacter lwoffii, Clostridium sardiniense, unidentified microorganism [Pedrini 2006, Fukiya 2009, Giovannini 2008, Eggert 2014, Lou 2014, Yang 2020, Zhang 2019, Lou 2017, Ji 2021]
- 7alpha-hydroxysteroid dehydrogenase; Bacteroides fragilis, Escherichia coli, Pseudomonas sp., Acinetobacter calcoaceticus, Stenotrophomonas maltophilia [Zhu 2006, Eggert 2014]
- CA 7alpha-HSDH; Clostridium sardiniense [Eggert 2014]
- Ca7alpha-HSDH; Clostridium sardiniense [Lou 2014]
- J-1-1; unidentified microorganism [Ji 2021]
- NADP(H)-dependent 7alpha-HSDH; unidentified microorganism [Ji 2021]
- NADP(H)-dependent 7alpha-hydroxysteroid dehydrogenase; Clostridium sardiniense [Lou 2017]
- NADP+-dependent 7alpha-HSDH; Clostridium sardiniense [Huang 2019]
- nicotinamide adenine dinucleotide phosphate-dependent 7alpha-hydroxysteroid dehydrogenase; Clostridium sardiniense [Yang 2020]

References:
[Prabha 1990] Prabha, V.; Gupta, M.; Seiffge, D.; Gupta, K.G. Purification of 7alpha-hydroxysteroid dehydrogenase from Escherichia coli strain 080 (1990), Can. J. Microbiol., 36, 131-135.
[Prabha 1989] Prabha, V.; Gupta, M.; Gupta, K.G. Kinetic properties of 7alpha-hydroxysteroid dehydrogenase from Escherichia coli 080 (1989), Can. J. Microbiol., 35, 1076-1080.
[Ottolina 1989] Ottolina, G.; Riva, S.; Carrea, G.; Danieli, B.; Buckmann, A.F. Enzymatic synthesis of [4R-2H]NAD (P)H and [4S-2H]NAD(P)H and determination of the stereospecificity of 7alpha- and 12alpha hydroxysteroid dehydrogenase (1989), Biochim. Biophys. Acta, 998, 173-178.
[Kinoshita 1988] Kinoshita, S.; Kadota, K.; Inoue, T.; Sawada, H.; Taguchi, H. Purification and properties of three kinds of alpha-hydroxysteroid dehydrogenase from Brevibacterium fuscum DC33 (1988), J. Ferment. Technol., 66, 145-152.
[MacDonald 1981] MacDonald, I.A.; Roach, P.D. Bile induction of 7alpha- and 7beta-hydroxysteroid dehydrogenases in Clostridium absonum (1981), Biochim. Biophys. Acta, 665, 262-269.
[Hylemon 1975] Hylemon, P.B.; Sherrod, J.A. Multiple forms of 7-alpha-hydroxysteroid dehydrogenase in selected strains of Bacteroides fragilis (1975), J. Bacteriol., 122, 418-424.
[MacDonald 1975] MacDonald, I.A.; Williams, C.N.; Mahony, D.E.; Christie, W.M. NAD- and NADP-dependent 7alpha-hydroxysteroid dehydrogenases from bacteroides fragilis (1975), Biochim. Biophys. Acta, 384, 12-24.
[MacDonald 1973] MacDonald, I.A.; Williams, C.N.; Mahony, D.E. 7alpha-hydroxysteroid dehydrogenase from Escherichia coli B: preliminary studies (1973), Biochim. Biophys. Acta, 309, 243-253.
[Tanaka 1996] Tanaka, N.; Nonaka, T.; Tanabe, T.; Yoshimoto, T.; Tsuru, D.; Mitsui, Y. Crystal structures of the binary and ternary complexes of 7alpha-hydroxysteroid dehydrogenase from Escherichia coli (1996), Biochemistry, 35, 7715-7730.
[Baron 1991] Baron, S.F.; Franklund, C.V.; Hylemon, P.B. Cloning, sequencing, and expression of the gene coding for bile acid 7alpha-hydroxysteroid dehydrogenase from Eubacterium sp. strain VPI 12708 (1991), J. Bacteriol., 173, 4558-4569.
[Tanabe 1998] Tanabe, T.; Tanaka, N.; Uchikawa, K.; Kabashima, T.; Ito, K.; Nonaka, T.; Mitsui, Y.; Tsuru, M.; Yoshimoto, T. Roles of the Ser146, Tyr159, and Lys163 residues in the catalytic action of 7alpha-hydroxysteroid dehydrogenase from Escherichia coli (1998), J. Biochem., 124, 634-641.
[Coleman 1994] Coleman, J.P.; Hudson, L.L.; Adams, M.J. Characterization and regulation of the NADP-linked 7alpha-hydroxysteroid dehydrogenase gene from Clostridium sordellii (1994), J. Bacteriol., 176, 4865-4874.
[Yoshimoto 1991] Yoshimoto, T.; Higashi, H.; Kanatani, A.; Lin, X.S.; Nagai, H.; Oyama, H.; Kurazono, K.; Tsuru, D. Cloning and sequencing of the 7alpha-hydroxysteroid dehydrogenase gene from Escherichia coli HB101 and characterization of the expressed enzyme (1991), J. Bacteriol., 173, 2173-2179.
[Bennett 2003] Bennett, M.J.; McKnight, S.L.; Coleman, J.P. Cloning and characterization of the NAD-dependent 7alpha-Hydroxysteroid dehydrogenase from Bacteroides fragilis (2003), Curr. Microbiol., 47, 475-484.
[Ueda 2004] Ueda, S.; Oda, M.; Imamura, S.; Ohnishi, M. Molecular and enzymatic properties of 7alpha-hydroxysteroid dehydrogenase from Pseudomonas sp. B-0831 (2004), J. Biol. Macromol., 4, 33-38.
[Pedrini 2006] Pedrini, P.; Andreotti, E.; Guerrini, A.; Dean, M.; Fantin, G.; Giovannini, P.P. Xanthomonas maltophilia CBS 897.97 as a source of new 7beta- and 7alpha-hydroxysteroid dehydrogenases and cholylglycine hydrolase: improved biotransformations of bile acids (2006), Steroids, 71, 189-198.
[Zhu 2006] Zhu, D.; Stearns, J.E.; Ramirez, M.; Hua, L. Enzymatic enantioselective reduction of alpha-ketoesters by a thermostable 7alpha-hydroxysteroid dehydrogenase from Bacteroides fragilis (2006), Tetrahedron, 62, 4535-4539.
[Fukiya 2009] Fukiya, S.; Arata, M.; Kawashima, H.; Yoshida, D.; Kaneko, M.; Minamida, K.; Watanabe, J.; Ogura, Y.; Uchida, K.; Itoh, K.; Wada, M.; Ito, S.; Yokota, A. Conversion of cholic acid and chenodeoxycholic acid into their 7-oxo derivatives by Bacteroides intestinalis AM-1 isolated from human feces (2009), FEMS Microbiol. Lett., 293, 263-270.
[Giovannini 2008] Giovannini, P.P.; Grandini, A.; Perrone, D.; Pedrini, P.; Fantin, G.; Fogagnolo, M. 7alpha- and 12alpha-Hydroxysteroid dehydrogenases from Acinetobacter calcoaceticus lwoffii: a new integrated chemo-enzymatic route to ursodeoxycholic acid (2008), Steroids, 73, 1385-1390.
[Eggert 2014] Eggert, T.; Bakonyi, D.; Hummel, W. Enzymatic routes for the synthesis of ursodeoxycholic acid (2014), J. Biotechnol., 191, 11-21.
[Ji 2014] Ji, W.; Chen, Y.; Zhang, H.; Zhang, X.; Li, Z.; Yu, Y. Cloning, expression and characterization of a putative 7alpha-hydroxysteroid dehydrogenase in Comamonas testosteroni (2014), Microbiol. Res., 169, 148-154.
[Lou 2014] Lou, D.; Wang, B.; Tan, J.; Zhu, L. Carboxyl-terminal and Arg38 are essential for activity of the 7alpha-hydroxysteroid dehydrogenase from Clostridium absonum (2014), Protein Pept. Lett., 21, 894-900.
[Yang 2020] Yang, Q.; Li, L.; Wang, B.; Zhu, L.; Tan, J. Modifying the microenvironment of epoxy resin to improve the activity of immobilized 7alpha-hydroxysteroid dehydrogenases (2020), Appl. Biochem. Biotechnol., 193, 925-939 .
[Huang 2019] Huang, B.; Zhao, Q.; Zhou, J.H.; Xu, G. Enhanced activity and substrate tolerance of 7alpha-hydroxysteroid dehydrogenase by directed evolution for 7-ketolithocholic acid production (2019), Appl. Microbiol. Biotechnol., 103, 2665-2674 .
[Zhang 2019] Zhang, X.; Fan, D.; Hua, X.; Zhang, T. Large-scale production of ursodeoxycholic acid from chenodeoxycholic acid by engineering 7alpha- and 7beta-hydroxysteroid dehydrogenase (2019), Bioprocess Biosyst. Eng., 42, 1537-1545 .
[Lou 2017] Lou, D.; Wang, Y.; Tan, J.; Zhu, L.; Ji, S.; Wang, B. Functional contribution of coenzyme specificity-determining sites of 7alpha-hydroxysteroid dehydrogenase from Clostridium absonum (2017), Comput. Biol. Chem., 70, 89-95 .
[Ji 2021] Ji, S.; Pan, Y.; Zhu, L.; Tan, J.; Tang, S.; Yang, Q.; Zhang, Z.; Lou, D.; Wang, B. A novel 7alpha-hydroxysteroid dehydrogenase Magnesium ion significantly enhances its activity and thermostability (2021), Int. J. Biol. Macromol., 177, 111-118 .